Pathway figure: Regulatory mechanisms of cytoneme-based morphogen transport
Paper: Regulatory mechanisms of cytoneme-based morphogen transport. Christina A. Daly, et al. Cell Mol Life Sci. 2022;79(2):119. PMC8816744, F3

Caption: Stabilization of Cytoneme Contacts. A Cytoneme stabilization through additive contact. Stability can be conferred by protein–protein interactions in trans. Cytoneme-localized transmembrane proteins can bind heparan sulfate proteoglycans (HSPGs) (green). For Hh (dark purple), HSPGs contribute to Ihog (blue) interactions in trans to stabilize cytoneme-cytoneme contacts (left). HSPGs in the ECM or on cytoneme membrane can also cooperate in the higher affinity Ihog–Hh interaction (center). Highest affinity interactions are achieved between the Ihog, ligand, and Hh receptor Ptc (orange) to allow for morphogen transfer and pathway activation. B Stability of cytoneme contact through CAMs. HH co-receptors BOC/Boi and CDON/Ihog also function as CAMs to stabilize these points of interaction. Dpp transport is supported by wing disc expression of CAM Capricious (Caps)/Tartan (Trn) and by ASP expression of neuronal CAMs Neuroligin 2 (Ngl2) and Neuroglian (Nrg) at cytoneme tips
